Metallothionein control in FcERΙ-mediated IL-4 production in basophils
Role of Zinc Signaling in the Regulation of Mast Cell-, Basophil-, and T Cell-Mediated Allergic Responses. Keigo Nishida, et al. J Immunol Res. 2018;2018:5749120. PMC6286780, Figure 2

Metallothionein control in FcεRΙ-mediated IL-4 production in basophils. FcεRΙ stimulation activates basophils via signaling pathways that increase IL-4 production. Before stimulation, cytoplasmic free zinc ion inhibits CN. After FcεRΙ stimulation, cytoplasmic free zinc ion can induce the expression of metallothionein 1/2 and metallothioneins can bind to cytoplasmic free zinc ion. As a result, CN/NFAT signaling pathway can be activated and leads to increased IL-4 expression. IgE: immunoglobulin E; FcεRΙ: high-affinity receptor for IgE; ER: endoplasmic reticulum; Zn: zinc; MT-1/2: metallothionein 1/2; Ca: calcium; CN: calcineurin; NFAT: nuclear factor of activated T cells; IL-4: interleukin-4.
